Curated chemical-gene interactions, Comparative Toxicogenomics Database
Organism: Homo sapiens

The compound binds to protein:
- ALDOA, ANXA2, ATP5F1B, EEF1A1, EEF1A1P5, EEF1A2, ENO1, GAPDH, GSTP1, HNRNPA2B1, HSPA1A, HSPA5, HSPA8, HSPD1, LDHA, LDHB, LTF, PDIA3, PGK1 (PMID 26134983)

Interactions in context:
- [the compound binds to Gold] which results in decreased expression of AASS mRNA (PMID 28433809)
- [the compound binds to Gold] which results in decreased expression of ABCB4 mRNA (PMID 28433809)
- [the compound binds to Gold] which results in decreased expression of ABCC1 mRNA (PMID 28433809)
- [the compound binds to Gold] which results in decreased expression of ABL1 mRNA (PMID 28433809)
- [the compound binds to Gold] which results in decreased expression of ACADS mRNA (PMID 28433809)
- [the compound binds to Gold] which results in decreased expression of ACADVL mRNA (PMID 28433809)
- [the compound binds to Gold] which results in increased expression of ACO1 mRNA (PMID 28433809)
- [the compound binds to Gold] which results in increased expression of ACO2 mRNA (PMID 28433809)
- ALB protein results in increased uptake of [the compound binds to Gold] (PMID 28433809)
- [the compound binds to Gold] which results in decreased expression of APAF1 mRNA (PMID 28433809)
- [the compound binds to Gold] which results in decreased expression of AQP4 mRNA (PMID 28433809)
- [the compound binds to Gold] which results in decreased expression of ATF4 mRNA (PMID 28433809)
- [Niclosamide binds to the compound] which results in increased expression of BAD mRNA (PMID 25988281)
- [Niclosamide binds to the compound] which results in increased expression of BAK1 mRNA (PMID 25988281)
- [Niclosamide binds to the compound] which results in increased expression of BAX mRNA (PMID 25988281)
- [the compound binds to Gold] which results in decreased expression of BAX mRNA (PMID 28433809)
- [Niclosamide binds to the compound] which results in decreased expression of BCL2 mRNA (PMID 25988281)
- [Niclosamide binds to the compound] which results in decreased expression of BCL2L1 mRNA (PMID 25988281)
- [the compound binds to Gold] which results in increased expression of BCL2L1 mRNA (PMID 28433809)
- [the compound binds to Gold] which results in decreased expression of BRCA1 mRNA (PMID 28433809)
- [the compound binds to Gold] which results in decreased expression of BRCA2 mRNA (PMID 28433809)
- [the compound binds to Gold] which results in decreased expression of C3 mRNA (PMID 28433809)
- [the compound binds to Gold] which results in increased expression of CASP1 mRNA (PMID 28433809)
- [Niclosamide binds to the compound] which results in increased expression of CASP3 mRNA (PMID 25988281)
- [the compound binds to Gold] which results in increased expression of CASP3 mRNA (PMID 28433809)
- [the compound binds to Gold] which results in decreased expression of CD40 mRNA (PMID 28433809)
- [the compound binds to Gold] which results in decreased expression of CHEK1 mRNA (PMID 28433809)
- [the compound binds to Gold] which results in decreased expression of CPT1A mRNA (PMID 28433809)
- [the compound binds to Gold] which results in decreased expression of CPT2 mRNA (PMID 28433809)
- [the compound binds to Gold] which results in decreased expression of CYP1A1 mRNA (PMID 28433809)
- [the compound binds to Gold] which results in decreased expression of CYP2D6 mRNA (PMID 28433809)
- [the compound binds to Gold] which results in increased expression of DDIT3 mRNA (PMID 28433809)
- [the compound binds to Gold] which results in decreased expression of DEFB1 mRNA (PMID 28433809)
- [the compound binds to Gold] which results in decreased expression of DHCR24 mRNA (PMID 28433809)
- [the compound binds to Gold] which results in increased expression of DNAJA3 mRNA (PMID 28433809)
- [the compound binds to Gold] which results in decreased expression of DNAJC5 mRNA (PMID 28433809)
- [the compound binds to Gold] which results in decreased expression of DUOX1 mRNA (PMID 28433809)
- [the compound binds to Gold] which results in decreased expression of DUOX2 mRNA (PMID 28433809)
- [the compound binds to Gold] which results in decreased expression of EDEM3 mRNA (PMID 28433809)
- [the compound binds to Gold] which results in decreased expression of EIF5B mRNA (PMID 28433809)
- [the compound binds to Gold] which results in decreased expression of EP300 mRNA (PMID 28433809)
- [the compound binds to Gold] which results in decreased expression of ERCC2 mRNA (PMID 28433809)
- [the compound binds to Gold] which results in decreased expression of FAS mRNA (PMID 28433809)
- [the compound binds to Gold] which results in increased expression of FH mRNA (PMID 28433809)
- [the compound binds to Gold] which results in decreased expression of FMO5 mRNA (PMID 28433809)
- [the compound binds to Gold] which results in decreased expression of GCDH mRNA (PMID 28433809)
- [the compound binds to Gold] which results in decreased expression of GPT mRNA (PMID 28433809)
- [the compound binds to Gold] which results in decreased expression of GSTM4 mRNA (PMID 28433809)
- [the compound binds to Gold] which results in increased expression of HAVCR1 protein (PMID 28433809)
- [the compound binds to Gold] which results in decreased expression of HSF1 mRNA (PMID 28433809)
- [the compound binds to Gold] which results in decreased expression of HSPA1A mRNA (PMID 28433809)
- [the compound binds to Gold] which results in decreased expression of HSPA1B mRNA (PMID 28433809)
- [the compound binds to Gold] which results in decreased expression of HSPB1 mRNA (PMID 28433809)
- [the compound binds to Gold] which results in increased expression of HSPD1 mRNA (PMID 28433809)
- [the compound binds to Gold] which results in increased expression of IDH3G mRNA (PMID 28433809)
- [the compound binds to Gold] which results in increased expression of IL6 protein (PMID 28433809)
- [the compound binds to Gold] which affects the expression of LIG4 mRNA (PMID 28433809)
- [the compound binds to Gold] which results in decreased expression of LMNA mRNA (PMID 28433809)
- [the compound binds to Gold] which results in decreased expression of LSS mRNA (PMID 28433809)
- [the compound binds to Gold] which results in decreased expression of MDH1B mRNA (PMID 28433809)
- [the compound binds to Gold] which results in increased expression of MKI67 mRNA (PMID 28433809)
- [the compound binds to Gold] which results in decreased expression of MTTP mRNA (PMID 28433809)
- [Niclosamide binds to the compound] which results in increased expression of MYC mRNA (PMID 25988281)
- [the compound binds to Gold] which results in decreased expression of NPLOC4 mRNA (PMID 28433809)
- [the compound binds to Gold] which results in increased expression of NQO1 mRNA (PMID 28433809)
- [the compound binds to Gold] which results in decreased expression of NUCB1 mRNA (PMID 28433809)
- [the compound binds to Gold] which results in decreased expression of NUP210 mRNA (PMID 28433809)
- [the compound binds to Gold] which results in decreased expression of OGDH mRNA (PMID 28433809)
- [the compound binds to Gold] which results in decreased expression of OGG1 mRNA (PMID 28433809)
- [the compound binds to Gold] which results in decreased expression of OS9 mRNA (PMID 28433809)
- [the compound binds to Gold] which results in decreased expression of POR mRNA (PMID 28433809)
- [the compound binds to Gold] which results in decreased expression of PTGS2 mRNA (PMID 28433809)
- [the compound binds to Gold] which results in decreased expression of PVR mRNA (PMID 28433809)
- [the compound co-treated with cobalt ferrite analog] results in increased phosphorylation of RELA protein (PMID 28223195)
- [the compound binds to Gold] which results in increased expression of SERP1 mRNA (PMID 28433809)
- [the compound binds to Gold] which results in decreased expression of SPATA2 mRNA (PMID 28433809)
- [the compound binds to Gold] which results in decreased expression of SREBF1 mRNA (PMID 28433809)
- [the compound binds to Gold] which results in decreased expression of STBD1 mRNA (PMID 28433809)
- [the compound binds to Gold] which results in decreased expression of SYVN1 mRNA (PMID 28433809)
- [the compound binds to Gold] which results in decreased expression of TGFB1 mRNA (PMID 28433809)
- [the compound binds to Gold] which results in decreased expression of TNFAIP8L1 mRNA (PMID 28433809)
- [the compound binds to Gold] which results in decreased expression of TNFRSF10A mRNA (PMID 28433809)
- [the compound binds to Gold] which results in decreased expression of TNFRSF1A mRNA (PMID 28433809)
- [Niclosamide binds to the compound] which results in increased expression of TP53 mRNA (PMID 25988281)
- [the compound binds to Gold] which results in decreased expression of TXNRD2 mRNA (PMID 28433809)
- [the compound binds to Gold] which results in increased expression of UCP2 mRNA (PMID 28433809)
- [the compound binds to Gold] which results in increased expression of XPA mRNA (PMID 28433809)

Effects on cell and tissue processes:
- [the compound co-treated with cobalt ferrite analog] results in increased cell death, in Muscle, Skeletal, Cells, Cultured (PMID 28223195)
- [Niclosamide binds to the compound] which results in increased nuclear fragmentation involved in apoptotic nuclear change, in Lung, Cell Line, Tumor (PMID 25988281)
- ALB protein inhibits the reaction [[the compound binds to Gold] which results in increased positive regulation of cell death], in Kidney Tubules, Proximal, Epithelial Cells, Cells, Cultured (PMID 28433809)
- [the compound binds to Gold] which results in increased positive regulation of cell death, in Kidney Tubules, Proximal, Epithelial Cells, Cells, Cultured (PMID 28433809)
- [Niclosamide binds to the compound] which results in increased positive regulation of execution phase of apoptosis, in Lung, Cell Line, Tumor (PMID 25988281)
- [the compound co-treated with cobalt ferrite analog] results in increased reactive oxygen species biosynthetic process, in Muscle, Skeletal, Cells, Cultured (PMID 28223195)

Compound: Polyethyleneimine (MeSH D011094)
